ANGEL2 (Homo sapiens): relations recorded in Comparative Toxicogenomics Database
This database curates links between chemicals and genes. Its gene-to-gene pairs are inferred by rule, often only because both genes are linked to the same chemical, so the cited papers may not show a direct effect.

ANGEL2 has its state changed by OGA.
ANGEL2 is affected by N(alpha)-methyl-L-tryptophan [PMID 31054353]; all-trans-retinoic acid [PMID 33167477]; benzo[a]pyrene diol epoxide I [PMID 26238291]; butanal [PMID 26079696]; copper(II) sulfate [PMID 19549813]; enzyme inhibitor [PMID 23301498]; methotrexate [PMID 17400583]; methylparaben [PMID 31745603]; silicon dioxide [PMID 25351596]; valproic acid [PMID 19101580, 21427059, 23179753, 25979313, 27188386, 28001369 and 2 more].